Curated chemical-gene interactions, Comparative Toxicogenomics Database
Organism: Homo sapiens

Interactions in context:
- the compound binds to and results in increased activity of NR1I2 protein (PMID 16054614, 20869355)
- the compound binds to and results in decreased activity of NR1I3 protein (PMID 16054614)
- the compound binds to and results in increased activity of NR1I3 protein alternative form (PMID 20869355)
- [Dibutyl Phthalate co-treated with the compound] results in increased activity of NR1I3 protein alternative form (PMID 21227907)
- [diisobutyl phthalate co-treated with the compound] results in increased activity of NR1I3 protein alternative form (PMID 21227907)
- UGT2B15 protein results in increased glucuronidation of the compound (PMID 12756209)

Compound: Androstanols (MeSH D000732)
